Androgen receptor (AR) antagonism leading to decreased fertility in females
Adverse outcome pathway 345, AOP-Wiki. Short name: AR antagonism leading to decreased fertility
OECD status: Under Development

Abstract:
The proposed AOP (Figure 2) links AR antagonism (MIE26) to ovarian cycle irregularities (KE405) and reduced female fertility (KE406) via three key events: decreased AR activity (KE1614), altered AR gene transcription (KE286), and reduced granulosa cell proliferation (KE1800). Briefly, the binding of an antagonist to the AR prevents receptor activation and subsequent transcriptional regulation, ultimately disrupting expression of AR target genes necessary for follicle growth. This attenuates granulosa cell proliferation, leading to changes in the follicle population, which again disrupts the finely tuned ovarian cycle leading to subfertility.
The six KEs span a selected causal pathway between direct AR antagonism and reduced fertility in females. The first three KEs describe the essential component linking a chemical’s direct interaction with the AR preventing normal ligand binding and receptor activation, leading to altered AR-regulated gene transcription in target cells and tissues in complex in vivo systems (Draskau et al 2024, accepted). The first two KEs may have broad taxonomic applicability, whereas KE286 serves as a placeholder KE for tissue/organ-specific changes in gene regulation; for this AOP the ovaries.
Decreased AR activity described in KE1614 can result from several upstream events, notably lower androgen levels, or as presented in this AOP, from AR antagonism (KE26). KE26 can be easily measured in vitro either by using reporter gene assays or by monitoring AR dimerization and nucleus translocation, both essential for the canonical AR pathway. KE1614 is not measured directly in mammals, but an assay in fish, the RADAR assay, is available.
Although AR can have both non-genomic and genomic actions, we have focussed on the canonical genomic actions in this AOP, including KE286 which refers to altered expression of AR-target genes. In principle, KE286 can describe the transcriptional changes in specific organs or tissues at specific life stages in response to AR antagonism, which will be specific for whichever AO it leads to. There is currently no standardized method for measuring this KE; however, standard methods such as reverse transcription-quantitative PCR (RT-qPCR) or RNA sequencing can be employed.
The fourth KE, ‘reduced granulosa cell proliferation’(KE1800), represents an ovary-specific outcome of reduced AR signaling which integrates several known signaling pathways, such as PI3K/Akt, but also kit-ligand (Kitl) and growth differentiation factor 9 (Gdf9) that all may be under the control of the AR in the granulosa cells (Shiina et al., 2006). With the many pathways potentially involved in granulosa cell proliferation, they are challenging to measure in isolation, hence cell proliferation was considered the most pragmatic KE leading to disrupted pathway progression. KE1800 can be measured in vitro by proliferation assays using commercially available granulosa-like cell lines. Granulosa cell proliferation manifests as follicle growth, therefore counting and assessing the growth stage of follicles is the currently standardized method to measure this KE in vivo. Follicle growth can also be assessed with detection of proliferation markers in situ, albeit not currently included in test guidelines.
KE405 relates to ovarian cycle irregularities, encompassing variations in cycle length and/or ovulation problems (deferred ovulation or anovulation). These irregularities indicate disturbances in any parts of the Hypothalamic-Pituitary-Ovarian (HPO) axis, which regulates reproductive processes. Therefore, we have considered KE405 as an AO. It can be measured in vivo by estrous cycle monitoring, an endpoint in several guideline tests. Lastly, the AO on impaired female fertility refers to the capacity to conceive and is measured by calculating fertility rate based on born offspring numbers.

Events in order:
1. Molecular initiating event: Antagonism, Androgen receptor [molecular level]
2. Key event: Decrease, androgen receptor activation [tissue level]
3. Key event: Altered, Transcription of genes by the androgen receptor [tissue level]
4. Key event: Granulosa cell proliferation of gonadotropin-independent follicles, Reduced [cellular level]
5. Adverse outcome: disrupted, ovarian cycle [individual level]
6. Adverse outcome: decreased, Fertility [individual level]

Causal links:
- Antagonism, Androgen receptor leads to Decrease, androgen receptor activation (adjacent, evidence high, quantitative understanding moderate)
- Decrease, androgen receptor activation leads to Altered, Transcription of genes by the androgen receptor (adjacent, evidence high, quantitative understanding moderate)
- Altered, Transcription of genes by the androgen receptor leads to Granulosa cell proliferation of gonadotropin-independent follicles, Reduced (adjacent, evidence moderate, quantitative understanding low)
- Granulosa cell proliferation of gonadotropin-independent follicles, Reduced leads to disrupted, ovarian cycle (adjacent, evidence high, quantitative understanding low)
- disrupted, ovarian cycle leads to decreased, Fertility (adjacent, evidence high, quantitative understanding low)

Prototypical stressors: Flutamide (CAS 13311-84-7)

Taxa (evidence): mammals (high)
Life stages: Adult, reproductively mature (high)
Sex: Female (high)

Development strategy:
The development of AOP345 was based on a pragmatic approach, as previously proposed (Svingen et al., 2021), yet adhering to the OECD’s AOP Developer’s Handbook (available on AOPwiki). Accordingly, the development strategy was decided individually for each KER based on whether the knowledge was deemed canonical or not. Furthermore, KEs 26, 1614 and 286 along with the KERs connecting them, were recently published as an upstream network (Draskau et al 2024, accepted). KER2273, connecting disrupted gene transcription (KE286) to granulosa cell proliferation (KE1800) was considered non-canonical and therefore developed using a systematic literature search approach, also published as a case-study for KER development (Panagiotou et al., 2022). KER3142, connecting reduced granulosa cell proliferation (KE1800) to ovarian cycle irregularities (KE405) was considered canonical but a semi-systematic approach was nevertheless employed to gather more non-biased supporting evidence for overall AOP assessment. The purpose of the semi-systematic approach was not to be as rigorous and exhaustive as the systematic, but rather through a structured literature search, gain an overview of the existing evidence. KER394, connecting ovarian cycle irregularities (KE405) to impaired fertility (KE406) was pre-existing on AOPwiki and is part of two additional AOPs (IDs 7 and 398) currently under OECD review.

Evidence for chemical initiation (Antagonism, Androgen receptor):
A large number of drugs and chemicals have been shown to antagonise the AR using various AR reporter gene assays. The AR is specifically targeted in AR-sensitive cancers, for example the use of the anti-androgenic drug flutamide in treating prostate cancer (Alapi & Fischer, 2006). Flutamide has also been used in several rodent in vivo studies showing anti-androgenic effects (feminization of male offspring) evident by e.g. short anogenital distance (AGD) in males (Foster & Harris, 2005; Hass et al, 2007; Kita et al, 2016). QSAR models can predict AR antagonism for a wide range of chemicals, many of which have shown in vitro antagonistic potential (Vinggaard et al, 2008).

Regulatory relevance (disrupted, ovarian cycle):
Chemicals may be found to interfere with reproductive function in the female rat. This interference is commonly expressed as a change in normal morphology of the reproductive tract or a disturbance in the duration of particular phases of the estrous cycle. This key event lies within the scope of testing for endocrine disrupting activity of chemicals and therefore for testing of female reproductive and developmental toxicity. Monitoring of oestrus cyclicity is included in OECD test guidelines (Test No. 407: Repeated Dose 28-day Oral Toxicity Study in Rodents, 2008), (Test No. 416: Two-Generation Reproduction Toxicity, 2001) and (Test No. 443: Extended One-Generation Reproductive Toxicity Study, 2012) and in USA EPA OCSPP 890.1450. While an evaluation of the estrous cycle in laboratory rodents can be a useful measure of the integrity of the hypothalamic-pituitary-ovarian reproductive axis, it can also serve as a way of insuring that animals exhibiting abnormal cycling patterns are excluded from a study prior to exposure to a test compound. When incorporated as an adjunct to other endpoint measures, a determination of a female's cycling status can contribute important information about the nature of a toxicant insult to the reproductive system. In doing so, it can help to integrate the data into a more comprehensive mechanistic portrait of the effect, and in terms of risk assessment, may provide some indication of a toxicant's impact on human reproductive physiology. Significant evidence that the estrous cycle (or menstrual cycle in primates) has been disrupted should be considered an adverse effect (OECD, 2008). Included should be evidence of abnormal cycle length or pattern, ovulation failure, or abnormal menstruation.

Regulatory relevance (decreased, Fertility):
Under REACH, information on reproductive toxicity is required for chemicals with an annual production/importation volume of 10 metric tonnes or more. Standard information requirements include a screening study on reproduction toxicity (OECD TG 421/422) at Annex VIII (10-100 t.p.a), a prenatal developmental toxicity study (OECD 414) on a first species at Annex IX (100-1000 t.p.a), and from March 2015 the OECD 443(Extended One-Generation Reproductive Toxicity Study) is reproductive toxicity requirement instead of the two generation reproductive toxicity study (OECD TG 416). If not conducted already at Annex IX, a prenatal developmental toxicity study on a second species at Annex X (≥ 1000 t.p.a.).
Under the Biocidal Products Regulation (BPR), information is also required on reproductive toxicity for active substances as part of core data set and additional data set (EU 2012, ECHA 2013). As a core data set, prenatal developmental toxicity study (EU TM B.31) in rabbits as a first species and a two-generation reproduction toxicity study (EU TM B.31) are required. OECD TG 443 (Extended One-Generation Reproductive Toxicity Study) shall be considered as an alternative approach to the multi-generation study.) According to the Classification, Labelling and Packaging (CLP) regulation (EC, 200; Annex I: 3.7.1.1): a) “reproductive toxicity” includes adverse effects on sexual function and fertility in adult males and females, as well as developmental toxicity in the offspring; b) “effects on fertility” includes adverse effects on sexual function and fertility; and c) “developmental toxicity” includes adverse effects on development of the offspring.

Overall assessment:
Weight of evidence assessment is conducted for the AOP overall to establish the confidence in the causal relationships between linked KEs. Using modified Bradford-Hill criteria, we subjectively rated the overall confidence in AOP345 as ‘moderate’, with the weakest link, relative to scientific evidence, being KER2273.

Domain of applicability:
The domain of applicability of an AOP is defined by the most narrowly restricted of its KE(R)s. In this AOP, the early KEs have a broad domain of applicability that includes all ages and sexes within vertebrates, although they have been developed currently for mammalian species. The adverse outcomes of this AOP narrow the applicability domain to females of reproductive age with evidence currently from mainly rodent studies but also humans, non-human primates, and livestock animals.

Essentiality of the key events:
Direct evidence for all included KEs is provided from studies where KE upstream is blocked and an effect on KE downstream is observed. However, one of the strongest pieces of evidence for this AOP comes from ARKO mouse models where all of the downstream KEs can be observed. Global ARKO models demonstrate altered gene expression, whereas granulosa cell-specific ARKO models demonstrate reduced granulosa cell proliferation, ovarian cycle irregularities and subfertility (Sen & Hammes, 2010; Walters et al., 2012). The essentiality of all KEs was assessed as high (Table 1).

Weight of evidence:
We have classified the strength of each KER based on the modified Bradford-Hill criteria, by rating their biological plausibility, empirical support and essentiality of downstream KEs as ‘high’, ‘moderate’, or ‘low’ according to the instructions in OECD’s Guidance Document for Developing and Assessing AOPs.
Table 1. The strength of each KER was assessed using the modified Bradford-Hill criteria. The biological plausibility for each KER, empirical support, and essentiality of the downstream KE were assessed and assigned as ‘high’ or ‘moderate’. No criterion was assigned as ‘low’ strength within the proposed AOP. Biological plausibility was deemed ‘high’ in cases of established mechanistic basis and ‘moderate’ when mechanistic understanding was incomplete. For essentiality, direct evidence exists for all included KEs where AR antagonists and ARKO models show that downstream KEs are impacted. Empirical support was deemed ‘high’ when there was consistent evidence using a wide range of stressors and as moderate in the case of a limited range of stressors.
Criteria | KER2130 | KER2124 | KER2273 | KER3142 | KER394
Biological Plausibility | HIGH | HIGH | MODERATE | HIGH | HIGH
Essentiality of downstream KEs | HIGH (KE1614) | HIGH (KE286) | HIGH (KE1800) | HIGH (KE405) | HIGH (KE406)
Empirical support | HIGH | HIGH | MODERATE | HIGH | HIGH
For the KERs in which systematic and semi-systematic literature search approaches were employed (KER2273 and KER3142 respectively), additional quality control was performed. The exposure studies used as empirical evidence for each KER were assessed for their quality using the online tool SciRAP (Science in Risk Assessment and Policy, scirap.org) (Molander et al., 2015). SciRAP provided predetermined criteria for reporting and methodological quality for in vitro and in vivo studies. In this case, a simple approach using the score outcome was used to assign studies to different reliability categories, as listed in Table 2. Studies with methodological scores of more than 80% were categorized as reliable without restriction. Studies with scores below that cutoff but above 65% were classified as reliable with restriction. In Table 2, the scores of all assessed studies within one KER have been averaged. The scores of individual studies can be found in Supplementary material. Based on the reliability category assigned from the SciRAP evaluation and the empirical support strength of the non-canonical knowledge KER2273, we concluded that the overall confidence in the KER was ‘moderate’.
Table 2. Average reporting and methodological quality score of exposure studies used as empirical evidence to support KERs. Based on the methodological score the overall reliability was assessed.
KER ID | Average reporting quality score | Average methodological quality score | Reliability category
2273 | 77 | 76 | Reliable with restrictions
3142 | 71 | 81 | Reliable without restrictions

Known modulating factors:
There is evidence of the effect of various modulating factors of the KERs included in AOP345. In Table 3, the modulating factors that can influence AOP345 are presented.
Table 3: Information on modulating factors affecting KERs across AOP345.
Modulating Factor (MF) | MF specification | Effect on the KERs | References
Genotype | Number of CAG repeats in the first exon of AR | Decreased AR activation with increased number of CAGs Associated with effects on fertility and ovarian reserve | (Chamberlain et al., 1994; Hickey et al., 2002; Lledó et al., 2014; Tut et al., 1997)
Genotype | AR gene mutations | Sixteen different mutations of the AR gene (Xq11.2-q12) causing androgen insensitivity syndrome identified | (Jiang et al., 2020)
Protein expression | Epidermal growth factor receptor (EGFR) | May mediate the androgen-induced granulosa cell proliferation | (Franks & Hardy, 2018)
Protein expression | E3 ubiquitin ligase protein Ring Finger Protein 6 (RNF6) | Regulates AR levels in granulosa cells through polyubiquitination and AR transcriptional activity for KITLG expression in small antral follicles | (Lim, Han, et al., 2017; Lim, Lima, et al., 2017)

Quantitative considerations:
The quantitative understanding of this AOP is limited, particularly regarding all KERs beyond the initial one, consequently categorizing it as low.

Potential applications:
Female reproductive disorders are on the rise and there is increasing evidence supporting a role for exposure to environmental chemicals, not least EDCs (Johansson et al., 2017). Despite this proposed causal relationship, there is still a lack of sensitive endpoints and understanding of causal mechanisms. This AOP addresses a knowledge gap as far as EDC identification is concerned, by providing an analytically constructed causal pathway linking disrupted androgen signaling with ovarian dysfunction and reduced fertility in females. Importantly, most KEs of the pathway include methods for effect measurements, which can support causal inference between in vitro data and adverse effects in an intact organism.
AOP345 also highlight gaps in knowledge and assay capacity, which can encourage the development of new approach methodologies (NAMs) to aid with chemical testing and regulation. Furthermore, it highlights the importance of ovarian follicle counts as an endpoint that currently is only optional in OECD test guidelines. Notably, however, follicle counting is a subjective, time-consuming and labor-intensive endpoint to measure, thus replacing it with a method assessing granulosa cell proliferation could be valuable. Such a method could potentially compliment estrus cycle monitoring, an endpoint that is potentially affected by different experimental set-ups, for example group size, study length and statistical analyses. AOP345 therefore offers a promising approach to address these methodological challenges. Finally, as quantitative understanding of this AOP continues to develop, it can provide a standardized methodology for assessing chemical effects and guide future regulatory decisions for the complex endpoint of female fertility.

References:
Campana, C., Pezzi, V., & Rainey, W. E. (2015). Cell-based assays for screening androgen receptor ligands. Seminars in Reproductive Medicine, 33(3), 225. https://doi.org/10.1055/S-0035-1552989
Chamberlain, N. L., Driverand, E. D., & Miesfeldi, R. L. (1994). The length and location of CAG trinucleotide repeats in the androgen receptor N-terminal domain affect transactivation function. In Nucleic Acids Research(Vol. 22, Issue 15).
Franks, S., & Hardy, K. (2018). Androgen action in the ovary. In Frontiers in Endocrinology (Vol. 9, Issue AUG, p. 452). Frontiers Media S.A. https://doi.org/10.3389/fendo.2018.00452
Hickey, T., Chandy, A., & Norman, R. J. (2002). The androgen receptor CAG repeat polymorphism and X-chromosome inactivation in Australian Caucasian women with infertility related to polycystic ovary syndrome. Journal of Clinical Endocrinology and Metabolism, 87(1), 161–165. https://doi.org/10.1210/jcem.87.1.8137
Jiang, X., Teng, Y., Chen, X., Liang, N., Li, Z., Liang, D., & Wu, L. (2020). Six novel Mutation analysis of the androgen receptor gene in 17 Chinese patients with androgen insensitivity syndrome. Clinica Chimica Acta, 506, 180–186. https://doi.org/10.1016/j.cca.2020.03.036
Johansson, H. K. L., Svingen, T., Fowler, P. A., Vinggaard, A. M., & Boberg, J. (2017). Environmental influences on ovarian dysgenesis-developmental windows sensitive to chemical exposures. In Nature Reviews Endocrinology (Vol. 13, Issue 7, pp. 400–414). Nature Publishing Group. https://doi.org/10.1038/nrendo.2017.36
Lee, S. H., Hong, K. Y., Seo, H., Lee, H. S., & Park, Y. (2021). Mechanistic insight into human androgen receptor-mediated endocrine-disrupting potentials by a stable bioluminescence resonance energy transfer-based dimerization assay. Chemico-Biological Interactions, 349, 109655. https://doi.org/10.1016/J.CBI.2021.109655
Lim, J. J., Han, C. Y., Lee, D. R., & Tsang, B. K. (2017). Ring Finger Protein 6 Mediates Androgen-Induced Granulosa Cell Proliferation and Follicle Growth via Modulation of Androgen Receptor Signaling. Endocrinology, 158(4), 993–1004. https://doi.org/10.1210/en.2016-1866
Lim, J. J., Lima, P. D. A., Salehi, R., Lee, D. R., & Tsang, B. K. (2017). Regulation of androgen receptor signaling by ubiquitination during folliculogenesis and its possible dysregulation in polycystic ovarian syndrome. Scientific Reports, 7(1), 10272. https://doi.org/https://dx.doi.org/10.1038/s41598-017-09880-0
Lledó, B., Llácer, J., Turienzo, A., Ortiz, J. A., Guerrero, J., Morales, R., Ten, J., & Bernabeu, R. (2014). Androgen receptor CAG repeat length is associated with ovarian reserve but not with ovarian response. Reproductive BioMedicine Online, 29, 509–515. https://doi.org/10.1016/j.rbmo.2014.06.012
Molander, L., Ågerstrand, M., Beronius, A., Hanberg, A., & Rudén, C. (2015). Science in Risk Assessment and Policy (SciRAP): An Online Resource for Evaluating and Reporting In Vivo (Eco)Toxicity Studies. Human and Ecological Risk Assessment, 21(3), 753–762. https://doi.org/10.1080/10807039.2014.928104
OECD. (2020). Test No. 458: Stably Transfected Human Androgen Receptor Transcriptional Activation Assay for Detection of Androgenic Agonist and Antagonist Activity of Chemicals. In OECD Guidelines for the Testing of Chemicals, Section 4 (OECD Guide). OECD Publishing. https://doi.org/10.1787/9789264264366-en
OECD. (2022). Test No. 251: Rapid Androgen Disruption Activity Reporter (RADAR) assay. OECD Publishing. https://doi.org/10.1787/da264d82-en
Panagiotou, E. M., Draskau, M. K., Li, T., Hirschberg, A., Svingen, T., & Damdimopoulou, P. (2022). AOP key event relationship report: Linking decreased androgen receptor activation with decreased granulosa cell proliferation of gonadotropin-independent follicles. Reproductive Toxicology, 112, 136–147. https://doi.org/10.1016/j.reprotox.2022.07.004
Sen, A., & Hammes, S. R. (2010). Granulosa Cell-Specific Androgen Receptors Are Critical Regulators of Ovarian Development and Function. Molecular Endocrinology, 24(7), 1393–1403. https://doi.org/10.1210/me.2010-0006
Shiina, H., Matsumoto, T., Sato, T., Igarashi, K., Miyamoto, J., Takemasa, S., Sakari, M., Takada, I., Nakamura, T., Metzger, D., Chambon, P., Kanno, J., Yoshikawa, H., & Kato, S. (2006). Premature ovarian failure in androgen receptor-deficient mice. In PNAS (Vol. 103, Issue 1). www.pnas.orgcgidoi10.1073pnas.0506736102
Svingen, T., Villeneuve, D. L., Knapen, D., Panagiotou, E. M., Draskau, M. K., Damdimopoulou, P., & O’Brien, J. M. (2021). A Pragmatic Approach to Adverse Outcome Pathway Development and Evaluation. Toxicological Sciences, 184(2), 183–190. https://doi.org/10.1093/TOXSCI/KFAB113
Tut, T. G., Ghadessy, F. J., Trifiro, M. A., Pinsky, L., & Yong, E. L. (1997). Long Polyglutamine Tracts in the Androgen Receptor Are Associated with Reduced Trans-Activation, Impaired Sperm Production, and Male Infertility*. In J Clin Endocrinol Metab (Vol. 82). https://academic.oup.com/jcem/article/82/11/3777/2866074
Walters, K. A., Middleton, L. J., Joseph, S. R., Hazra, R., Jimenez, M., Simanainen, U., Allan, C. M., & Handelsman, D. J. (2012). Targeted loss of androgen receptor signaling in murine granulosa cells of preantral and antral follicles causes female subfertility. Biology of Reproduction, 87(6). https://doi.org/10.1095/biolreprod.112.102012